D-Alanine metabolism - Dolosigranulum pigrum in Dolosigranulum pigrum
Subsystem of iDPM21RW: Model of Dolosigranulum pigrum 83VPs KB5 (BioModels MODEL2012220003), a genome-scale metabolic model of Dolosigranulum pigrum. It holds 2 reactions and 2 genes.

1. Alanine racemase (ALAR), EC 5.1.1.1
   L-Alanine <=> D-Alanine  (cytosol)
   Genes: WP_143333511.1
   Rhea 20251, 20252; KEGG R00401; MetaNetX MNXR95693

2. D-alanine-D-alanine ligase (reversible) (ALAALAr), EC 6.3.2.4
   2 D-Alanine + ATP <=> ADP + D-Alanyl-D-alanine + H+ + Phosphate  (cytosol)
   Genes: WP_143333141.1
   Rhea 11226, 11227; KEGG R01150; MetaNetX MNXR95678